TUBG2: pathway-derived functional interactions
Reactome functional interaction network. Organism: Homo sapiens.

- TUBG2 is functionally linked, without direction, to [same complex, shared input] ACTR1A, AKAP9, ALMS1, CCP110, CDK1, CDK5RAP2, CEP131, CEP135, CEP152, CEP164, CEP192, CEP250, CEP290, CEP41, CEP43, CEP57, CEP63, CEP70, CEP72, CEP76, CEP78, CETN2, CKAP5, CLASP1, CNTRL, CPAP, CSNK1D, CSNK1E, DCTN1, DCTN2, DCTN3, DYNC1H1, DYNC1I2, DYNLL1, HAUS1, HAUS2, HAUS3, HAUS4, HAUS5, HAUS6, HAUS7, HAUS8, HSP90AA1, MAPRE1, NDE1, NEDD1, NEK2, NINL, NUMA1, ODF2, OFD1, PAFAH1B1, PCM1, PCNT, PLK1, PLK4, PPP2R1A, PRKACA, PRKAR2B, SDCCAG8, SFI1, SSNA1, TUBA1A, TUBA4A, TUBB, TUBB4A, TUBB4B, TUBG1, YWHAE, YWHAG.
- TUBG2 is functionally linked, without direction, to [same complex] MZT1, MZT2A, MZT2B, NME7, TUBGCP2, TUBGCP3, TUBGCP4, TUBGCP5, TUBGCP6.